A KEGG ortholog group

Functional classification:
  KEGG Orthology (KO) > Brite Hierarchies > Protein families: genetic information processing > Chromosome and associated proteins
  Chromosome and associated proteins > Eukaryotic type > Histone modification proteins > Other histone modification proteins

The ortholog described above: spindlin interactor and repressor of chromatin-binding protein
KEGG ortholog K27703
Symbol: SPINDOC

Genes in model organisms:
  Homo sapiens (human): SPINDOC
  Mus musculus (house mouse): Spindoc
  Rattus norvegicus (rat): Spindoc

References:
  Bae N et al. A transcriptional coregulator, SPIN.DOC, attenuates the coactivator activity of Spindlin1. J Biol Chem 292:20808-20817 (2017) doi:10.1074/jbc.M117.814913
